Organism: Homo sapiens
Source: PhosphoSitePlus regulatory sites

Modified sites with a known effect (4):
- S184 phosphorylation: PPEDRRQsVSRQPSF | function: molecular association, regulation; enzymatic activity, inhibited | protein binding: ERK1 (disrupted); ERK2 (disrupted) | PMID 26574547
- S245 phosphorylation: GLQERRGsNVSLTLD | function: protein stabilization; molecular association, regulation; enzymatic activity, inhibited | protein binding: ERK1 (disrupted); ERK2 (disrupted) | PMID 20427654; 21777200; 26574547
- T255 phosphorylation: SLTLDMCtPGCNEEG | function: protein stabilization | PMID 21777200
- S268 phosphorylation: EGFGYLMsPREESAR | function: protein stabilization | PMID 21777200

Protein: PTPN5 (protein tyrosine phosphatase non-receptor type 5)
Protein type: EC 3.1.3.48; Membrane protein, multi-pass; Motility/polarity/chemotaxis; PHOSPHATASE; Protein phosphatase, tyrosine (non-receptor)
UniProt: P54829
